A KEGG module

[Reaction steps]
1) Putrescine => N-Hydroxyputrescine. Putrescine + NADPH + H+ + Oxygen <=> N-Hydroxyputrescine + NADP+ + H2O (R13286, EC 1.14.13.252).
2) N-Hydroxyputrescine => N1-Hydroxy-N1-succinylputrescine. N-Hydroxyputrescine + Succinyl-CoA <=> N1-Hydroxy-N1-succinylputrescine + CoA (R13588).
3) N1-Hydroxy-N1-succinylputrescine => Pre-putrebactin. ATP + 2 N1-Hydroxy-N1-succinylputrescine <=> AMP + Diphosphate + Pre-putrebactin (R13315, EC 6.3.2.63); catalysed by putrebactin synthase (pubC, K28698).
4) Pre-putrebactin => Putrebactin. ATP + Pre-putrebactin <=> AMP + Diphosphate + Putrebactin (R13316, EC 6.3.2.63).

[Required orthologs, block by block]
1) putrescine/cadaverine/1,3-diaminopropane N-hydroxylase (alcA, pubA, K27501)
2) hydroxyputrescine acyltransferase (pubB, K28697)
3) putrebactin synthase (pubC, K28698)

[Logical definition]
K27501 K28697 K28698

Name of this module: Putrebactin biosynthesis, putrescine => putrebactin
KEGG module M01055
Type: Pathway module

[Pathways]
Biosynthesis of various siderophores (map00975)
Metabolic pathways (map01100)
Biosynthesis of secondary metabolites (map01110)
